One subsystem of OptFlux repository model iCyp752, a genome-scale metabolic model of an organism that the file does not name: 1 reaction and 1 gene.
The model file names no subsystems; reactions are grouped by the subsystem or pathway that their identifiers have in BiGG, VMH, KEGG or MetaCyc, so a group may be only a fragment of its pathway.

reaction | equation | compartment | EC | gene rule | PMID
2-Oxoglutarate carboxy-lyase | 2-Oxoglutarate + H+ => CO2 + 4-Oxobutanoate | cytosol | 4.1.1.71 | PCC8801_4168 | -

Subsystem: TCA cycle IV (2-oxoglutarate decarboxylase)